MNXR169234: reaction in the MetaNetX namespace

Reaction: N-acetylneuraminate (MNXM1106046) + a ganglioside GQ1c (MNXM163285) = a ganglioside GP1c (MNXM163292) + H2O (WATER)
Mass and charge balanced.
Compounds:
- N-acetylneuraminate (MNXM1106046; chebi:35418), C11H18NO9, charge -1, SMILES CC(=O)N[C@H]1[C@H]([C@H](O)[C@H](O)CO)OC(O)(C(=O)[O-])C[C@@H]1O
- a ganglioside GQ1c (MNXM163285; chebi:90513), C74H114N6O55*2, charge -4, SMILES [*]C(=O)N[C@@H](CO[C@@H]1O[C@H](CO)[C@@H](O[C@@H]2O[C@H](CO)[C@H](O[C@@H]3O[C@H](CO)[C@H](O)[C@H](O[C@@H]4O[C@H](CO)[C@H](O)[C@H](O[C@]5(C(=O)[O-])C[C@H](O)[C@@H](NC(C)=O)[C@H]([C@H](O)[C@H](O)CO)O5)[C@H]4O)[C@H]3NC(C)=O)[C@H](O[C@]3(C(=O)[O-])C[C@H](O)[C@@H](NC(C)=O)[C@H]([C@H](O)[C@@H](CO)O[C@]4(C(=O)[O-])C[C@H](O)[C@@H](NC(C)=O)[C@H]([C@H](O)[C@@H](CO)O[C@]5(C(=O)[O-])C[C@H](O)[C@@H](NC(C)=O)[C@H]([C@H](O)[C@H](O)CO)O5)O4)O3)[C@H]2O)[C@H](O)[C@H]1O)[C@@H]([*])O
- a ganglioside GP1c (MNXM163292; chebi:90512), C85H130N7O63*2, charge -5, SMILES [*]C(=O)N[C@@H](CO[C@@H]1O[C@H](CO)[C@@H](O[C@@H]2O[C@H](CO)[C@H](O[C@@H]3O[C@H](CO)[C@H](O)[C@H](O[C@@H]4O[C@H](CO)[C@H](O)[C@H](O[C@]5(C(=O)[O-])C[C@H](O)[C@@H](NC(C)=O)[C@H]([C@H](O)[C@@H](CO)O[C@]6(C(=O)[O-])C[C@H](O)[C@@H](NC(C)=O)[C@H]([C@H](O)[C@H](O)CO)O6)O5)[C@H]4O)[C@H]3NC(C)=O)[C@H](O[C@]3(C(=O)[O-])C[C@H](O)[C@@H](NC(C)=O)[C@H]([C@H](O)[C@@H](CO)O[C@]4(C(=O)[O-])C[C@H](O)[C@@H](NC(C)=O)[C@H]([C@H](O)[C@@H](CO)O[C@]5(C(=O)[O-])C[C@H](O)[C@@H](NC(C)=O)[C@H]([C@H](O)[C@H](O)CO)O5)O4)O3)[C@H]2O)[C@H](O)[C@H]1O)[C@@H]([*])O
- H2O (WATER; mnx:WATER), H2O, charge 0, SMILES [H]O[H]

The same reaction in each source database:
- Rhea 48524: a ganglioside GP1c + H2O = a ganglioside GQ1c + N-acetylneuraminate
